# secreted
Organism: Homo sapiens
Source: connectomeDB2020, locational category of intercellular communication

Members (641):
1. 2, A2M, AANAT, ACE, ADCYAP1, ADIPOQ, ADM, ADM2, AGRN, AGRP, AGT, AHSG, ALB, ALKAL1, ALKAL2, AMBN, AMELX, AMELY, AMH, ANG, ANGPT1, ANGPT2, ANGPT4, ANGPTL1, ANGPTL2, ANGPTL3, ANOS1, ANXA1, ANXA2, APELA, APLN, APOB, APOD, APOE, APP, AREG, ARTN, ASIP, AVP, AZGP1, B2M, BAG6, BDNF, BGN, BMP10, BMP15, BMP2, BMP3, BMP4, BMP5
2. BMP6, BMP7, BMP8A, BTC, C1QA, C1QB, C1QTNF1, C3, C4A, C4B, C4BPA, C5, CALCA, CALCB, CALR, CAMP, CCK, CCL1, CCL11, CCL13, CCL14, CCL15, CCL16, CCL17, CCL18, CCL19, CCL2, CCL20, CCL21, CCL22, CCL23, CCL24, CCL25, CCL26, CCL27, CCL28, CCL3, CCL3L1, CCL4, CCL4L1, CCL5, CCL7, CCL8, CCN1, CCN2, CCN3, CCN4, CD160, CD40LG, CD55
3. CD59, CD5L, CD70, CD86, CD99, CEL, CFH, CFP, CGA, CGB8, CGN, CHAD, CIRBP, CLCF1, CLEC11A, CNTF, CNTN2, COL11A1, COL14A1, COL18A1, COL1A1, COL1A2, COL2A1, COL3A1, COL4A1, COL4A2, COL4A3, COL4A5, COL4A6, COL5A1, COL5A2, COL5A3, COL8A1, COL9A1, COL9A2, COL9A3, COLQ, COMP, CORT, CP, CPAMD8, CRH, CRIPTO, CRLF1, CRP, CSF1, CSF2, CSF3, CSH1, CTF1
4. CTHRC1, CX3CL1, CXCL1, CXCL10, CXCL11, CXCL12, CXCL13, CXCL14, CXCL16, CXCL17, CXCL2, CXCL3, CXCL5, CXCL6, CXCL8, CXCL9, CYTL1, DCN, DEFB1, DEFB103B, DEFB106B, DEFB4A, DHH, DKK1, DKK2, DKK4, DLK1, DSPP, EBI3, ECM1, EDA, EDIL3, EDN1, EDN2, EDN3, EFEMP1, EGF, ENAM, ENHO, EPGN, EPO, EREG, F10, F11, F12, F13A1, F2, F7, F8, F9
5. FAM3C, FAM3D, FASLG, FAT4, FBLN1, FBN1, FCN2, FGA, FGB, FGF1, FGF10, FGF13, FGF16, FGF17, FGF18, FGF19, FGF2, FGF20, FGF21, FGF22, FGF23, FGF3, FGF4, FGF5, FGF6, FGF7, FGF8, FGF9, FGG, FGL1, FLT3LG, FN1, FNDC5, FSHB, FSTL1, FZD8, GAL, GALP, GAS6, GAST, GCG, GDF1, GDF11, GDF15, GDF2, GDF3, GDF5, GDF6, GDF7, GDF9
6. GDNF, GH1, GH2, GHRH, GHRL, GIP, GLG1, GNAS, GNRH1, GNRH2, GPHA2, GPHB5, GPI, GREM1, GRN, GRP, GUCA2A, GUCA2B, GZMB, HBEGF, HCRT, HEBP1, HGF, HMGB1, HP, HRG, HSP90AA1, HSPG2, IAPP, IFNA10, IFNA13, IFNA14, IFNA16, IFNA17, IFNA2, IFNA21, IFNA4, IFNA5, IFNA6, IFNA7, IFNA8, IFNB1, IFNE, IFNG, IFNK, IFNL1, IFNL2, IFNL3, IFNL4, IFNW1
7. IGF1, IGF2, IGFBP4, IGFL1, IGFL2, IGFL3, IHH, IL10, IL11, IL12A, IL12B, IL13, IL15, IL16, IL17A, IL17B, IL17C, IL17F, IL18, IL19, IL1A, IL1B, IL1F10, IL1RN, IL2, IL20, IL21, IL22, IL23A, IL24, IL25, IL26, IL27, IL3, IL31, IL32, IL33, IL34, IL36A, IL36RN, IL4, IL5, IL6, IL7, IL9, INHA, INHBA, INHBB, INHBC, INS
8. INSL3, INSL5, KISS1, KITLG, KMT2E, KNG1, L1CAM, LACRT, LAMA1, LAMA2, LAMA3, LAMA5, LAMB1, LAMB2, LAMC2, LCN1, LCN2, LEAP2, LEFTY2, LEP, LGALS1, LGALS3, LGALS3BP, LGALS9, LGI1, LGI2, LGI3, LGI4, LHB, LIF, LIN7C, LIPC, LIPH, LPA, LPL, LRFN5, LRRC4B, LTA, LTBP1, LTBP3, LTF, LY86, MATN1, MBL2, MDK, MEPE, MFGE8, MFNG, MIA, MICA
9. MICB, MIF, MLN, MMP1, MMP12, MMP13, MMP2, MMP7, MMP9, MMRN2, MSMP, MST1, MSTN, MUC1, MUC2, MUC7, MYL9, MYOC, NAMPT, NDP, NECTIN1, NECTIN4, NELL2, NGF, NID1, NID2, NMB, NMS, NMU, NODAL, NPB, NPFF, NPNT, NPPA, NPPB, NPPC, NPS, NPVF, NPW, NPY, NRG1, NRG2, NRG4, NRTN, NTF3, NTF4, NTN1, NTN3, NTN4, NTNG1
10. NTNG2, NTS, NXPH1, NXPH2, NXPH3, ORM1, OSM, OSTN, OXT, PCNA, PCSK9, PDCD1LG2, PDGFA, PDGFB, PDGFC, PDGFD, PDYN, PENK, PF4, PF4V1, PGF, PGLYRP1, PIP, PLA2G10, PLA2G2A, PLAT, PLAU, PLG, PLTP, PMCH, PNOC, PODXL, POMC, POSTN, PPBP, PPY, PRG4, PRL, PRLH, PRND, PROC, PROK1, PROK2, PROS1, PSAP, PSPN, PTH, PTH2, PTHLH, PTMA
11. PTN, PVR, PYY, QRFP, RAET1E, RARRES2, RBP3, RBP4, RELN, REN, RGMA, RGMB, RLN1, RLN2, RLN3, RNASE2, RPH3A, RPS19, RSPO1, RSPO2, RSPO3, RSPO4, S100A8, S100A9, SAA1, SCGB1A1, SCGB3A1, SCGB3A2, SCT, SECTM1, SEMA3A, SEMA3B, SEMA3C, SEMA3D, SEMA3E, SEMA3F, SEMA3G, SERPINA1, SERPINC1, SERPINE1, SERPINE2, SERPINF1, SERPING1, SFRP1, SFRP2, SFTPA1, SFTPA2, SFTPD, SHH, SIRPB2
12. SLAMF7, SLIT1, SLIT2, SLIT3, SLPI, SLURP1, SNCA, SOST, SOSTDC1, SPINK1, SPON1, SPON2, SPP1, SPX, SST, TAC1, TAC3, TAC4, TAFA4, TCN1, TCTN1, TF, TFF2, TFF3, TFPI, TG, TGFA, TGFB1, TGFB2, TGFB3, TGM2, THBS1, THBS2, THPO, TIMP1, TIMP2, TIMP3, TNC, TNF, TNFSF10, TNFSF11, TNFSF12, TNFSF13, TNFSF13B, TNFSF14, TNFSF15, TOR2A, TRH, TSHB, TSLP
13. UCN, UCN2, UCN3, ULBP1, ULBP2, UTS2, UTS2B, VASP, VCAM1, VCAN, VEGFA, VEGFB, VEGFC, VEGFD, VIM, VIP, VTN, VWF, WNT1, WNT10A, WNT10B, WNT11, WNT16, WNT2, WNT2B, WNT3, WNT3A, WNT4, WNT5A, WNT5B, WNT6, WNT7A, WNT7B, WNT8A, WNT9A, WNT9B, XCL1, XCL2, YBX1, ZG16B, ZP3